Organism: Cupriavidus necator (strain ATCC 17699 / DSM 428 / KCTC 22496 / NCIMB 10442 / H16 / Stanier 337) (Ralstonia eutropha)

Sub-pathway: succinate from succinyl-CoA (ligase route)
Step 1 of 1: Succinate--CoA ligase [ADP-forming] subunit beta, gene sucC (H16_A0547), UniProt Q0KE75, EC 6.2.1.5
  succinyl-CoA + ADP + phosphate => succinate + ATP + CoA [RHEA:17661]
  succinyl-CoA + GDP + phosphate => GTP + succinate + CoA [RHEA:22120]
  Cofactors: Mg(2+)
  Evidence for the pathway: by sequence model

Pathway: tricarboxylic acid cycle (carbohydrate metabolism) in Cupriavidus necator (strain ATCC 17699 / DSM 428 / KCTC 22496 / NCIMB 10442 / H16 / Stanier 337) (Ralstonia eutropha).
